A mathematical model

Component rate_constants
  values: k1 = 300 first order rate constant, k2 = 5 first order rate constant, k3 = 30 first order rate constant, k4 = 30 first order rate constant, k5 = 0.1 first order rate constant, k6 = 1 first order rate constant, k7 = 10 first order rate constant, k8 = 100 first order rate constant, k9 = 1 first order rate constant, k10 = 10 first order rate constant, k11 = 1 first order rate constant, k12 = 0 first order rate constant, k13 = 1 first order rate constant, k14 = 1 first order rate constant, k15 = 1 first order rate constant, k16 = 2 first order rate constant, k2u = 50 first order rate constant, k7u = 0 first order rate constant, k16u = 25 first order rate constant, az = 10 first order rate constant, bz = 0.1 first order rate constant, cz = 1 first order rate constant, aw = 10 first order rate constant, bw = 0.1 first order rate constant, cw = 1 first order rate constant, ai = 10 first order rate constant, bi = 0.1 first order rate constant, ci = 1 first order rate constant
  kplus_z = bz + cz * cyclin_CDK_active
  kminus_z = az
  kplus_w = bw + cw * cyclin_CDK_active
  kminus_w = aw
  kplus_i = bi + ci * cyclin_CDK_active
  kminus_i = ai
Component cyclin
  values: cyclin = 0
  d(cyclin)/dtime = k1 + k4 * cyclin_CDK_inactive - k3 * cyclin * CDK - (k2 + k2u * APC) * cyclin
Component cyclin_CDK_inactive
  values: cyclin_CDK_inactive = 0.1
  d(cyclin_CDK_inactive)/dtime = k3 * cyclin * CDK + k6 * cyclin_CDK_active + wee1 * cyclin_CDK_active * 1 - k4 * cyclin_CDK_inactive - k5 * cyclin_CDK_inactive - Cdc25_2P * cyclin_CDK_inactive * 1
Component cyclin_CDK_active
  values: cyclin_CDK_active = 0.1
  d(cyclin_CDK_active)/dtime = k5 * cyclin_CDK_inactive + Cdc25_2P * cyclin_CDK_inactive * 1 - k6 * cyclin_CDK_active - wee1 * cyclin_CDK_active * 1 - (k7 + k7u * APC) * cyclin_CDK_active - k14 * cyclin_CDK_active * CKI + k15 * cyclin_CDK_CKI + (k16 + k16u * APC) * cyclin_CDK_CKI_P
Component Cdc25
  values: Cdc25 = 0
  d(Cdc25)/dtime = k8 + kminus_z * Cdc25_P - kplus_z * Cdc25 - k9 * Cdc25
Component Cdc25_P
  values: Cdc25_P = 0
  d(Cdc25_P)/dtime = kplus_z * (Cdc25 - Cdc25_P) + kminus_z * (Cdc25_2P - Cdc25_P) - k9 * Cdc25_P
Component Cdc25_2P
  values: Cdc25_2P = 0
  d(Cdc25_2P)/dtime = kplus_z * Cdc25_P - kminus_z * Cdc25_2P - k9 * Cdc25_2P
Component wee1
  values: wee1 = 0
  d(wee1)/dtime = k10 + kminus_w * wee1_P - kplus_w * wee1 - k11 * wee1
Component wee1_P
  values: wee1_P = 0
  d(wee1_P)/dtime = kplus_w * wee1 - kminus_w * wee1_P - k11 * wee1_P
Component APC
  values: APC = 0, tau = 25 minute, a = 4
  h_x = cyclin_CDK_active^2 / (a^2 + cyclin_CDK_active^2)
  d(APC)/dtime = (h_x - APC) / tau
Component CKI
  values: CKI = 0
  d(CKI)/dtime = k12 - k13 * CKI - k14 * cyclin_CDK_active * CKI + k15 * cyclin_CDK_CKI
Component cyclin_CDK_CKI
  values: cyclin_CDK_CKI = 0
  d(cyclin_CDK_CKI)/dtime = k14 * cyclin_CDK_active * CKI - k15 * cyclin_CDK_CKI + kminus_i * cyclin_CDK_CKI_P - kplus_i * cyclin_CDK_CKI
Component cyclin_CDK_CKI_P
  values: cyclin_CDK_CKI_P = 0
  d(cyclin_CDK_CKI_P)/dtime = kplus_i * cyclin_CDK_CKI - kminus_i * cyclin_CDK_CKI_P - (k16 + k16u * APC) * cyclin_CDK_CKI_P
Component CDK
  values: CDK_T = 200
  CDK = (CDK_T - cyclin_CDK_active - cyclin_CDK_inactive - cyclin_CDK_CKI - cyclin_CDK_CKI_P) / CDK_T
Component cyclin_T
  cyclin_T = cyclin + cyclin_CDK_active + cyclin_CDK_inactive

This is Dynamics of the cell cycle: checkpoints, sizers, and timers (CellML model, repository ModelEngineering/ExplorerSB).

Publication: PMID 14645053

This CellML version of the model has been checked in COR and OpenCell and the model runs to replicate the results in the original published paper. The units have been checked and they are consistent. Please note that equation 2 on page 3604 of the paper defining the cell size is not included in this CellML description.
ABSTRACT: We have developed a generic mathematical model of a cell cycle signaling network in higher eukaryotes that can be used to simulate both the G1/S and G2/M transitions. In our model, the positive feedback facilitated by CDC25 and wee1 causes bistability in cyclin-dependent kinase activity, whereas the negative feedback facilitated by SKP2 or anaphase-promoting-complex turns this bistable behavior into limit cycle behavior. The cell cycle checkpoint is a Hopf bifurcation point. These behaviors are coordinated by growth and division to maintain normal cell cycle and size homeostasis. This model successfully reproduces sizer, timer, and the restriction point features of the eukaryotic cell cycle, in addition to other experimental findings.
The original paper reference is cited below:
Dynamics of the Cell Cycle: Checkpoints, Sizers, and Timers, Zhilin Qu, W. Robb MacLellan, James N. Weiss, 2003, Biophysical Journal, 85, 3600-3611. PubMed ID: 14645053